Integrated transcriptomic and metabolomic identification of the core pathway of photosynthetic carbon fixation in mung bean under saline-alkali stress
Integrated transcriptomic and metabolomic identification of the core pathway of photosynthetic carbon fixation in mung bean under saline-alkali stress. Kaibo Zhu, et al. Front Plant Sci. 2026 May 29;17(NA). PMC13259979, F9

Pathway map of carbon fixation in photosynthetic organisms in JG and TQ materials under saline-alkali stress

Automatic matches of the figure's words to Homo sapiens gene names (unchecked): SHBG, CCHCR1, BCR, NLRP3, PAEP, PREP, PTPN22, MAL, MRTFA, TIRAP, GSTZ1
